MTUS2: innate immunity interactions
Curated in InnateDB. Organism: Homo sapiens.

- AES interacts with MTUS2 (physical association). two hybrid, PMID 25416956
- AQP1 interacts with MTUS2 (physical association). two hybrid, PMID 25416956
- BYSL interacts with MTUS2 (physical association). two hybrid, PMID 25416956
- MTUS2 interacts with BMP7 (physical association). two hybrid, PMID 21516116; two hybrid, PMID 25416956
- SLC25A6 interacts with MTUS2 (physical association). two hybrid, PMID 21516116; two hybrid, PMID 25416956